Organism: Helicobacter pylori (strain P12)

Sub-pathway: 5-aminolevulinate from L-glutamyl-tRNA(Glu)
Step 1 of 2: Glutamyl-tRNA reductase, gene hemA (HPP12_0239), UniProt B6JKH0, EC 1.2.1.70
  (S)-4-amino-5-oxopentanoate + tRNA(Glu) + NADP(+) = L-glutamyl-tRNA(Glu) + NADPH + H(+) [RHEA:12344]
  Function: Catalyzes the NADPH-dependent reduction of glutamyl-tRNA(Glu) to glutamate 1-semialdehyde (GSA).
  Evidence for the pathway: by sequence model
Step 2 of 2: Glutamate-1-semialdehyde 2,1-aminomutase, gene hemL (HPP12_0305), UniProt B6JKN5, EC 5.4.3.8
  (S)-4-amino-5-oxopentanoate = 5-aminolevulinate [RHEA:14265]
  Cofactors: pyridoxal 5'-phosphate
  Location: Cytoplasm
  Evidence for the pathway: by sequence model

Sub-pathway: coproporphyrinogen-III from 5-aminolevulinate
Step 2 of 4: Porphobilinogen deaminase, gene hemC (HPP12_0237), UniProt B6JKG8, EC 2.5.1.61
  4 porphobilinogen + H2O = hydroxymethylbilane + 4 NH4(+) [RHEA:13185]
  Cofactors: dipyrromethane
  Function: Tetrapolymerization of the monopyrrole PBG into the hydroxymethylbilane pre-uroporphyrinogen in several discrete steps.
  Evidence for the pathway: by sequence model
Step 4 of 4: Uroporphyrinogen decarboxylase, gene hemE (HPP12_0612), UniProt B6JLI7, EC 4.1.1.37
  uroporphyrinogen III + 4 H(+) = coproporphyrinogen III + 4 CO2 [RHEA:19865]
  Location: Cytoplasm
  Evidence for the pathway: by sequence model

Pathway: protoporphyrin-IX biosynthesis (porphyrin-containing compound metabolism) in Helicobacter pylori (strain P12).
